MRPL49: pathway-derived functional interactions
Reactome functional interaction network. Organism: Homo sapiens.

MRPL49 is acted on by [catalysis, same complex, shared input] AURKAIP1, CHCHD1, DAP3, ERAL1, KGD4, MRPS10, MRPS11, MRPS12, MRPS14, MRPS15, MRPS16, MRPS17, MRPS18A, MRPS18B, MRPS18C, MRPS2, MRPS21, MRPS22, MRPS23, MRPS24, MRPS25, MRPS26, MRPS27, MRPS28, MRPS30, MRPS31, MRPS33, MRPS34, MRPS35, MRPS5, MRPS6, MRPS7, MRPS9, PTCD3.
MRPL49 is acted on by [catalysis, shared input] MTIF2, MTIF3.
MRPL49 is functionally linked, without direction, to [same complex, shared input] GFM1, GFM2, MRPL58, MRRF, MTRF1L, TUFM.
MRPL49 is functionally linked, without direction, to [same complex] GADD45GIP1, MRPL1, MRPL10, MRPL11, MRPL12, MRPL13, MRPL14, MRPL15, MRPL16, MRPL17, MRPL18, MRPL19, MRPL2, MRPL20, MRPL21, MRPL22, MRPL23, MRPL24, MRPL27, MRPL28, MRPL3, MRPL30, MRPL32, MRPL33, MRPL34, MRPL35, MRPL36, MRPL37, MRPL38, MRPL39, MRPL4, MRPL40, MRPL41, MRPL42, MRPL43, MRPL44, MRPL45, MRPL46, MRPL47, MRPL48, MRPL50, MRPL51, MRPL52, MRPL53, MRPL54, MRPL55, MRPL57, MRPL9, OXA1L.